MAD1L1 homodimer complex (Mitotic spindle assembly checkpoint protein MAD1, MAD1L1, UniProt Q9Y6D9)

Organism: Homo sapiens

Function
Component of the spindle-assembly checkpoint that prevents the onset of anaphase until all chromosomes are properly aligned at the metaphase plate. May recruit MAD2L1 to unattached kinetochores. Has a role in the correct positioning of the septum. Required for anchoring MAD2L1 to the nuclear periphery. Binds to the TERT promoter and represses telomerase expression, possibly by interfering with MYC binding.